tRNA wybutosine-synthesizing protein 1 homolog B (gene TYW1B, UniProt Q6NUM6, HMDBP08297, locus 7q11.23); also called Radical S-adenosyl methionine and flavodoxin domain-containing protein 2

Organism: Homo sapiens
EC: 4.1.3.44
General function: Involved in iron ion binding
Specific function: Probable component of the wybutosine biosynthesis pathway. Wybutosine is a hyper modified guanosine with a tricyclic base found at the 3'-position adjacent to the anticodon of eukaryotic phenylalanine tRNA
Domains: Flavodoxin_1 (PF00258), Radical_SAM (PF04055), Wyosine_form (PF08608)

Associated metabolites
Flavin mononucleotide; S-Adenosylmethionine

Gene Ontology
Function: oxidoreductase activity; fmn binding; iron ion binding; iron-sulfur cluster binding; metal cluster binding; transition metal ion binding; ion binding; catalytic activity; nucleotide binding; binding; metal ion binding; cation binding
Process: oxidation reduction; metabolic process

References
PMID 15489334, PMID 12853948